ADP Activity
Moderate pyridoxal phosphate deficiency enhances neuronal excitability and promotes calcium dysregulation. Valerie Girgis, et al. Front Neurosci. 2025;19(NA). PMC12229845, F1

Mechanism of ADP Activity. Two enzymes in the Glutamate-GABA metabolic pathway are dependent on the cofactor pyridoxal phosphate (PLP), Glutamic acid decarboxylase (GAD) and GABA transaminase (GABA-T). ADP binds to PLP and inhibits it is activity in a concentration-dependent fashion resulting in decreased GABA synthesis. Using a low concentration of ADP results in a small loss of GABA that may mimic conditions in individuals with low pyridoxine. Effects on GABA-T are thought to be small relative to GAD

Automatic matches of the figure's words to Homo sapiens gene names (unchecked): WDTC1, PLP1, PTHLH, PRDX5, PDXP, GAD1, GAD2, ABAT, CALR, TRIM21
